# L-cysteine:1D-myo-inositol 2-amino-2-deoxy-alpha-D-glucopyranoside ligase 1 (gene MSHC1, UniProt Q4JXD7, HMDBP12813); also called L-Cys:GlcN-Ins ligase 1, Mycothiol ligase 1, MSH ligase 1

Organism: Corynebacterium jeikeium K411
EC: 6.3.1.13
Specific function: Catalyzes the ATP-dependent condensation of GlcN-Ins and L-cysteine to form L-Cys-GlcN-Ins.
Domains: tRNA-synt_1e (PF01406)

## Associated metabolites
Cysteinyl

## Gene Ontology
Biological process: mycothiol biosynthetic process; tRNA aminoacylation for protein translation
Molecular function: aminoacyl-tRNA ligase activity; cysteine-glucosaminylinositol ligase activity; zinc ion binding; ATP binding

## References
PMID 15968079